Automatic matches of the figure's words to Homo sapiens gene names (unchecked): PTEN, PDK1, GSK3B, BAD, CCND1, EIF4E

Caption: PI3K/Akt/mTOR pathway involved in tumorigenesis and metastasis. After activation by RTKs, GPCR or RAS, PI3K catalyzes the phosphorylation of PIP2 to generate PIP3, which binds and recruits Akt and PDK1. Akt can be activated by PDK1 and mTORC2, after recruitment by PIP3. By increasing the level of cyclin D1, Akt promotes the cell cycle progression. Akt also acts to maintain cell survival by phosphorylation of BAD and release of the anti-apoptotic protein Bcl-2. Furthermore, Akt regulates cell growth by phosphorylation of the downstream mTORC1, which promotes translation of mRNAs to synthesize protein via p70S6K-S6 and 4E-BP1-eIF4E pathways. In addition, HIF-1α is up-regulated downstream of mTORC1, leading to angiogenesis. By activating NF-κB and inducing secretion of MMP, Akt promotes cell invasion. However, the mTORC1/S6K cascade negatively regulates IRS, which leads to a feedback loop. 4E-BP1, 4E-binding protein 1; GPCR, G protein-coupled receptor; GSK3β, glycogen synthesis kinase 3β; HIF-1, hypoxia-inducible factor 1; IRS, insulin receptor substrate; p70S6K, p70S6 kinase; PDK1, 3-phosphoinositide-dependent protein kinase 1; RTK, receptor tyrosine kinase.
Paper: Class I phosphatidylinositol 3-kinase inhibitors for cancer therapy. Wennan Zhao, et al. Acta Pharm Sin B. 2017 Jan;7(1):27-37. PMC5237710, Figure 2
Pathway figure: PI3K/Akt/mTOR pathway involved in tumorigenesis and metastasis
